Source: MetaCyc pathway diagram

Processes:
1. quercetin 3,4'-O-diglucoside + H2O => D-glucopyranose + H+ + quercetin 4'-O-glucoside
   catalysed by: quercetin-3-O-β-glucosidase
2. quercetin 4'-O-glucoside + H2O => quercetin + D-glucopyranose
   catalysed by: quercetin-4'-O-β-glucosidase

The pathway described above is: quercetin glucoside degradation (Allium)

Identifier: PWY-7133
